Increase, Oxidative Stress leads to Impaired insulin signaling
Key event relationship 3272, AOP-Wiki
Upstream event: Increase, Oxidative Stress
Downstream event: Impaired insulin signaling

Part of:
- ERa inactivation alters mitochondrial functions and insulin signalling in skeletal muscle and leads to insulin resistance and metabolic syndrome (AOP 497)